Category: endosomes
Organism: Homo sapiens
Source: LOCATE, location

Members (305):
- ABCA5, ABCA7, ABCB6, ACTN4, ADD1, ADORA3, ADRA2C, ADRB2, AGAP1, AGR3, ALS2CL, ANKFY1, ANKRD27, ANXA2, APBB1, APP, APPL1, APPL2, ARC, ARF1, ARF6, ARHGAP32, ARL2, ARRB1, ARRB2, ATG9A, ATP5F1B, ATP6V0A1, ATP6V0C, ATP6V1A, ATP6V1B2, ATP6V1E1, BACE1, BACE2, BDKRB2, CCKBR, CCNA2, CD14, CD1C, CD1E, CD209, CD22, CD3E, CD63, CD68, CD74, CD81, CHMP3, CHMP4A, CLCN3
- CLCN5, CLCN7, CLDN5, CLIP1, CLN3, CPNE1, CPNE6, CSF1R, CST7, CTSE, CTSL, CTSS, DCTN2, DGKH, DIAPH2, DLL1, DMBT1, DTNBP1, DYNC1H1, DYNC1LI1, EDNRB, EEA1, EGFR, EHD1, EPOR, EPS15, EXOC5, F2R, FCAMR, FCGRT, FLT3, GBA1, GC, GGA2, GNPNAT1, GOLM1, GPER1, GPNMB, GPR143, GPR68, GRB14, GRIPAP1, GRK3, GRK4, GZMH, HAP1, HLA-DMA, HLA-DMB, HLA-DQB1, HLA-DRA
- HLA-DRB1, HLA-DRB3, HTR4, IDE, IFI27, IFI30, IFITM3, IL15, IL6ST, ITCH, ITGAL, ITGAX, ITGB5, ITM2A, ITSN1, ITSN2, KCNK1, LAMP1, LAMP2, LAMTOR2, LAMTOR3, LAPTM4B, LAT, LDLRAP1, LMBR1L, LRRN3, M6PR, MAG, MAL, MARCHF2, MARCHF8, MAST3, MBTPS1, MMD, MME, MRC2, MSR1, MTMR4, MYRIP, NDRG1, NEK5, NF2, NISCH, NPC1, NPEPPSL1, NRBP1, NRSN2, NTRK1, NUMB, OCA2
- OCIAD1, PAK1, PAM, PARM1, PCDHA1, PCDHA10, PCDHA11, PCDHA12, PCDHA13, PCDHA2, PCDHA3, PCDHA4, PCDHA5, PCDHA6, PCDHA7, PCDHA8, PCDHA9, PCDHAC1, PDGFRB, PI4K2B, PIK3R2, PIKFYVE, PLD2, PLIN3, PMEL, PRKCI, PRKCZ, PRLR, PTGFRN, PTP4A2, PTP4A3, RAB11FIP1, RAB11FIP2, RAB11FIP3, RAB11FIP4, RAB11FIP5, RAB21, RAB22A, RAB23, RAB25, RAB29, RAB31, RAB40C, RAB4A, RAB5C, RAB9A, RABEP1, RABEP2, RABEPK, RAMP3
- RAP1A, RAPGEF1, RASSF9, RBM12, RBSN, RGL3, RHOJ, RHOQ, RND2, RNF128, RNF32, RPS6KC1, RUFY1, SCYL2, SELE, SGK3, SH3KBP1, SH3TC2, SHANK1, SLA2, SLC11A1, SLC11A2, SLC30A3, SLC30A4, SLC35G2, SLC39A8, SLC5A7, SLC6A3, SLC9A3, SNF8, SNX1, SNX12, SNX13, SNX15, SNX16, SNX17, SNX18, SNX2, SNX27, SNX3, SNX4, SNX5, SNX6, SORT1, SPG21, SPIRE1, SPNS1, SPRY2, SRC, STAM
- STARD3, STARD3NL, STEAP1, STEAP2, STX12, STX7, STX8, SUN2, SYPL1, SYT3, SYT5, SYT7, SYT9, SYTL2, TCL1A, TGOLN2, TLR6, TMEM237, TMEM9, TMIGD3, TNKS, TOLLIP, TOM1, TOM1L1, TPM3, TPR, TRAK1, TSHR, TYRP1, UBIAD1, VAMP1, VAMP2, VAMP7, VDAC1, VMA21, VPS11, VPS26A, VPS28, VPS29, VPS33A, VPS35, VPS36, VPS37A, VPS37C, VPS39, VPS45, VTI1B, WDR48, WFIKKN1, YKT6
- ZFYVE16, ZFYVE26, ZFYVE28, ZNRF1, ZNRF2